MNXR167159: reaction in the MetaNetX namespace

Reaction: 2-methylsulfanyl-N(6)-(Delta(2)-isopentenyl)adenosine in tRNA (MNXM1090460) + O2 (MNXM735438) + NADPH (MNXM738702) = 2-methylsulfanyl-N(6)-(cis-4-hydroxy-Delta(2)-isopentenyl)adenosine in tRNA (MNXM1090461) + NADP(+) (MNXM5) + H2O (WATER)
Not balanced or not checked.

The same reaction in each source database:
- Rhea 36343: 2-methylsulfanyl-N(6)-(Delta(2)-isopentenyl)adenosine in tRNA + NADPH + O2 + H(+) = 2-methylsulfanyl-N(6)-(cis-4-hydroxy-Delta(2)-isopentenyl)adenosine in tRNA + NADP(+) + H2O
